Text mining of the figure suggests these Homo sapiens genes: AKT2, MAPK14, MAPK11, MAPK13, MAPK12, AKT3, AKT1, BCL2, MTOR

Caption: Proposed model of the protective effect of Bacillus SC06 in DQ-induced oxidative stress and apoptosis. (1) Bacillus SC06 modulates the expressions of the apoptotic proteins Bcl2, Bax and caspase-3; (2) SC06 down-regulates AKT activity to decrease ROS production; and (3) SC06 induces autophagy via the activation of p38 MAPK, not the AKT/mTOR signaling pathway. Through this mechanism, Bacillus SC06 protects against DQ-induced oxidative damages and apoptotic cell death.
Paper: Probiotic Bacillus Attenuates Oxidative Stress- Induced Intestinal Injury via p38-Mediated Autophagy. Yanping Wu, et al. Front Microbiol. 2019;10:2185. PMC6779063, F12
Pathway figure: Proposed model of the protective effect of Bacillus SC06 in DQ-induced oxidative stress and apoptosis
